Organism: Homo sapiens

Regulation collected from pathway and interaction resources:
- Signalling regulators without a cited paper, each activates [this gene product]: HLA-A, HLA-B, HLA-C, HLA-E, HLA-F, HLA-G [Wang]
- Binding partners, no direction known: [this gene product] [HINT, HPRD; PMID 11323699, 11567106]; MICA [HPRD, SPIKE; PMID 10426993, 11323699, 17145710]

Intercellular roles and location: extracellular, intracellular, plasma membrane transmembrane, receptor, transmembrane

Target: KLRC4
Identifier: O43908
Protein name: NKG2-F type II integral membrane protein